Torres2019 - Contextualized P. pastoris GSMM under glucose growth and various oxygenation levels (BioModels MODEL1910040001): Glycolysis/Gluconeogenesis
Organism: Komagataella pastoris
23 reactions and 23 genes.

- D-Glucose + ATP -> H+ + ADP + beta-D-glucose 6-phosphate in the cytosol. Glucokinase (EC 2.7.1.2), encoded by COBRAProtein194 [PAS_chr4_0624]. Closed in the default model.
- alpha-D-Glucose 6-phosphate <-> beta-D-glucose 6-phosphate in the cytosol. Glucose-6-phosphate isomerase (EC 5.3.1.9), encoded by COBRAProtein188 [PAS_chr3_0456] or COBRAProtein187 [PAS_chr1-4_0042].
- beta-D-glucose 6-phosphate <-> D-Fructose 6-phosphate in the cytosol. Glucose-6-phosphate isomerase (EC 5.3.1.9), encoded by COBRAProtein188 [PAS_chr3_0456].
- ATP + D-Fructose 6-phosphate -> H+ + ADP + D-Fructose 1,6-bisphosphate in the cytosol. phosphofructokinase (EC 2.7.1.11), encoded by COBRAProtein245 [PAS_chr1-4_0047] and COBRAProtein246 [PAS_chr2-1_0402].
- D-Fructose 1,6-bisphosphate -> Dihydroxyacetone phosphate + Glyceraldehyde 3-phosphate in the cytosol. fructose-bisphosphate aldolase (EC 4.1.2.13), encoded by COBRAProtein182 [PAS_chr1-1_0072] or COBRAProtein763 [PAS_chr1-1_0319].
- Dihydroxyacetone phosphate + D-Glyceraldehyde -> D-Fructose 1-phosphate in the cytosol. D-Fructose 1-phosphate D-glyceraldehyde-3-phosphate-lyase (EC 4.1.2.13), encoded by COBRAProtein182 [PAS_chr1-1_0072].
- Dihydroxyacetone phosphate + D-Erythrose 4-phosphate -> Sedoheptulose 1,7-bisphosphate in the cytosol. Sedoheptulose 1,7-bisphosphate D-glyceraldehyde-3-phosphate-lyase (EC 4.1.2.13), encoded by COBRAProtein182 [PAS_chr1-1_0072].
- H+ + ADP + Sedoheptulose 1,7-bisphosphate -> ATP + Sedoheptulose 7-phosphate in the cytosol. phosphofructokinase (s7p) (EC 2.7.1.11), encoded by COBRAProtein245 [PAS_chr1-4_0047] and COBRAProtein246 [PAS_chr2-1_0402].
- Dihydroxyacetone phosphate <-> Glyceraldehyde 3-phosphate in the cytosol. triose-phosphate isomerase (EC 5.3.1.1), encoded by COBRAProtein957 [PAS_chr3_0951].
- Phosphate + NAD+ + Glyceraldehyde 3-phosphate -> H+ + NADH + 3-Phospho-D-glyceroyl phosphate in the cytosol. glyceraldehyde-3-phosphate dehydrogenase (EC 1.2.1.12), encoded by COBRAProtein779 [PAS_chr2-1_0437].
- 3-Phospho-D-glyceroyl phosphate <-> H+ + 2,3-Disphospho-D-glycerate in the cytosol. Diphosphoglyceromutase (EC 5.4.2.4), encoded by COBRAProtein174 [PAS_chr3_0826].
- ADP + 3-Phospho-D-glyceroyl phosphate -> ATP + 3-Phospho-D-glycerate in the cytosol. phosphoglycerate kinase (EC 2.7.2.3), encoded by COBRAProtein875 [PAS_chr1-4_0292].
- 2-Phospho-D-glycerate <-> 3-Phospho-D-glycerate in the cytosol. phosphoglycerate mutase (EC 5.4.2.1), encoded by COBRAProtein174 [PAS_chr3_0826] or COBRAProtein878 [PAS_chr1-1_0427] or COBRAProtein879 [PAS_chr2-2_0177] or COBRAProtein880 [PAS_chr3_0693].
- H2O + D-Fructose 1,6-bisphosphate -> Phosphate + D-Fructose 6-phosphate in the cytosol. fructose-bisphosphatase (EC 3.1.3.11), encoded by COBRAProtein764 [PAS_chr3_0868].
- alpha-D-Glucose 6-phosphate <-> D-Fructose 6-phosphate in the cytosol. glucose-6-phosphate isomerase (EC 5.3.1.9), encoded by COBRAProtein188 [PAS_chr3_0456].
- ATP + D-Tagatose 6-phosphate -> H+ + ADP + D-Tagatose 1,6-biphosphate in the cytosol. Phosphofructokinase (EC 2.7.1.11), encoded by COBRAProtein245 [PAS_chr1-4_0047] and COBRAProtein246 [PAS_chr2-1_0402].
- D-Glucose -> beta-D-Glucose in the cytosol. D-Glucose 1-epimerase (EC 5.1.3.3), no gene assigned.
- 2-Phospho-D-glycerate <-> H2O + Phosphoenolpyruvate in the cytosol. enolase (EC 4.2.1.11), encoded by COBRAProtein761 [PAS_chr3_0082].
- H+ + ADP + Phosphoenolpyruvate -> ATP + Pyruvate in the cytosol. pyruvate kinase (EC 2.7.1.40), encoded by COBRAProtein855 [PAS_chr2-1_0769].
- D-Glucose + ATP -> H+ + ADP + alpha-D-Glucose 6-phosphate in the cytosol. hexokinase (D-glucose:ATP) (EC 2.7.1.1), encoded by COBRAProtein522 [PAS_chr3_1192] or COBRAProtein194 [PAS_chr4_0624] or COBRAProtein520 [PAS_chr1-4_0447] or COBRAProtein521 [PAS_chr1-4_0561].
- ATP + D-Mannose -> H+ + ADP + D-Mannose 6-phosphate in the cytosol. hexokinase (D-mannose:ATP) (EC 2.7.1.1), encoded by COBRAProtein522 [PAS_chr3_1192] or COBRAProtein194 [PAS_chr4_0624] or COBRAProtein520 [PAS_chr1-4_0447] or COBRAProtein521 [PAS_chr1-4_0561].
- ATP + D-Fructose -> H+ + ADP + D-Fructose 6-phosphate in the cytosol. hexokinase (D-fructose:ATP) (EC 2.7.1.1), encoded by COBRAProtein522 [PAS_chr3_1192] or COBRAProtein194 [PAS_chr4_0624] or COBRAProtein520 [PAS_chr1-4_0447] or COBRAProtein521 [PAS_chr1-4_0561].
- NAD+ + Dihydrolipoamide -> H+ + NADH + Lipoamide in the mitochondria. pyruvate dehydrogenase (dihydrolipoamide dehydrogenase) (EC 1.8.1.4), encoded by COBRAProtein126 [PAS_chr2-1_0089] or COBRAProtein127 [PAS_chr2-2_0048] or COBRAProtein125 [PAS_chr1-3_0094].